A human disease entry

## Genes
  ERI1 (exoribonuclease 1)

The disease described above: Hoxha-Aliu syndrome
KEGG disease H02965
Category: Congenital malformation

Hoxha-Aliu syndrome (HXAL) is an autosomal recessive syndrome associated with developmental delay and distal limb abnormalities, and cardiac malformation. Mutations in ERI1 have been reported to be associated with this syndrome. ERI1 is an evolutionary conserved 3'-5' exonuclease with an important function in multiple RNA processing pathways.

## Classification
  Human diseases in ICD-11 classification > 20 Developmental anomalies > LD90  Conditions with disorders of intellectual development as a relevant clinical feature

## Cross-references
  ICD-11: LD90.Y
  OMIM: 620662

## References
  Choucair N et al. Homozygous microdeletion of the ERI1 and MFHAS1 genes in a patient with intellectual disability, limb abnormalities, and cardiac malformation. Am J Med Genet A 173:1955-1960 (2017) doi:10.1002/ajmg.a.38271
  Hoxha V and Aliu E. ERI1: A case report of an autosomal recessive syndrome associated with developmental delay and distal limb abnormalities. Am J Med Genet A 191:64-69 (2023) doi:10.1002/ajmg.a.62987
